A drug

[Properties]
Formula: C7H10N3O6S. Na
Exact mass: 287.0188
Mol weight: 287.23

[Efficacy]
Antibacterial, Cell wall biosynthesis inhibitor, beta-Lactamase inhibitor

[Targets]
beta-lactamases

[Class]
Antibacterial
DG01479  beta-Lactamase inhibitor

This drug is Avibactam sodium (JAN).
KEGG drug D10340

[Classification]
Drug groups > Antibacterial > DG01479  beta-Lactamase inhibitor > DG03242  Avibactam
Antimicrobials > Antibacterials > Cell wall biosynthesis inhibitor, beta-lactam > beta-Lactamase inhibitor
Antimicrobials abbreviations > Antibacterials > Cell wall biosynthesis inhibitor, beta-lactam > Beta-lactamase inhibitor

[Comment]
Chemical structure group: DG03242
Product (mixture): D10779<JP/US> D12889<US>

[Cross-references]
CAS: 1192491-61-4
PubChem: 172232434
ChEBI: 85982
